CD40-CD40L distal activation of TRAF6 (Human)
GO-CAM causal activity model. Organism: Homo sapiens.
Gene products: CD40, CD40LG, TRAF6

Steps, upstream to downstream:
1. cytokine activity, enabled by CD40LG [PMID 9468137]
   input: CD40 [PMID 1280226]
   occurs in: extracellular region [PMID 9468137]
   part of: CD40 signaling pathway [PMID 1280226]
   directly positively regulates (+) step 2 (CD40 signaling receptor activity) [PMID 21146232]

2. signaling receptor activity, enabled by CD40 [PMID 38494863]
   input: TRAF6 [PMID 8910514]
   occurs in: plasma membrane [GO_REF:0000024]
   part of: CD40 signaling pathway [PMID 8910514]
   directly positively regulates (+) step 3 (TRAF6 protein-macromolecule adaptor activity) [PMID 19090789]

3. protein-macromolecule adaptor activity, enabled by TRAF6 [PMID 18758450]
   occurs in: cytoplasm [PMID 22851693]
   part of: CD40 signaling pathway [PMID 8910514]